N(2)-dimethylguanosine(10) in tRNA (cpd41938) in ModelSEED biochemistry

Formed in:
- 2 S-Adenosyl-L-methionine + guanosine(10) in tRNA <=> 2 S-Adenosyl-homocysteine + 2 H+ + N(2)-dimethylguanosine(10) in tRNA (rxn51658)
- S-Adenosyl-L-methionine + N(2)-methylguanosine(10) in tRNA <=> S-Adenosyl-homocysteine + H+ + N(2)-dimethylguanosine(10) in tRNA (rxn51660)